Cosmomycin biosynthetic gene cluster (DoBISCUIT)

Organism: Streptomyces olindensis; strain DAUFPE 5622

Genes, in cluster order
- cosM (Cosmo_00010, DQ280500 365-3, -): putative NDP-hexose C-4 ketoreductase(fragment). 2.3 modification addition of sugar moiety
- cosL (Cosmo_00020, DQ280500 1000-374, -): putative NDP-hexose epimerase. L-rhodosamine L-2-deoxyfucose L-rhodinose; 2.3 modification addition of sugar moiety; EC 5.1.3.-
  note: putative NDP-hexose 3-5 epimerase
  PMID 16810496: Insights in the glycosylation steps during biosynthesis of the antitumor anthracycline cosmomycin: characterization of two glycosyltransferase genes. (Appl Microbiol Biotechnol. , 2006) Curator's comment: cosmomycinsを含むanthracycline複合体retamycinの産生株Streptomyces olindensisの染色体14kb領域から、cosmomycin生合成に関連した13genesを同定。 cosL: NDP-hexose 3,5-epimerase cosLについては配列解析のみ。 NDP-deoxysugar生合成に関連すると予測されている。 cosmomycin deoxysugarsはすべてL-sugarなので、CosLは対応するD体の中間体をL体に変換する3,5-epimeraseであると提唱されている。 Related Reference ACC O33707 NITE Adria_00190 PmId PMID 9209071: Cloning and characterization of the Streptomyces peucetius dnmZUV genes encoding three enzymes required for biosynthesis of the daunorubicin precursor thymidine diphospho-L-daunosamine. (J Bacteriol. , 1997) PMID 10631513: A two-plasmid system for the glycosylation of polyketide antibiotics: bioconversion of epsilon-rhodomycinone to rhodomycin D. (Chem Biol. , 1999) PMID 11129052: Analysis of genes involved in 6-deoxyhexose biosynthesis and transfer in Saccharopolyspora erythraea. (Mol Gen Genet. , 2000) Curator's comment: Blast 4th, id64%, 1e-69 Streptomyces peucetius_dnmU Putative epimerase --- [PMID: 9209071](1997) dTDP-L-daunosamineの生合成に必要なdnmZUV genesのクローニングと特徴づけ。 dnmU: dTDP-4-keto-6-deoxyglucose またはそれより後の中間体のL-立体異性体の合成 WHM1673 mutant strainの表現型と相補の結果から、DnmUはdaunosamine (DNR)生合成に必要。 配列類似性から、DnmUはDNR生合成においてdTDP-4-keto-6-deoxyglucose-3(5)-epimeraseとして機能すると示唆される。でもこれが本当の基質かどうかは分からない。 --- [PMID: 10631513](1999) 異種性ホストにおけるL-da
- cosk (Cosmo_00030, DQ280500 2366-1074, -): L-2-deoxyfucose glycosyltransferase. 2.3 modification addition of sugar moiety
  note: glycosyltransferase
  PMID 16810496: Insights in the glycosylation steps during biosynthesis of the antitumor anthracycline cosmomycin: characterization of two glycosyltransferase genes. (Appl Microbiol Biotechnol. , 2006) Curator's comment: cosmomycinsを含むanthracycline複合体retamycinの産生株Streptomyces olindensisの染色体14kb領域から、cosmomycin生合成に関連した13genesを同定。 cosK: Glycosyltransferase aclacinomycin生合成で2-deoxy-L-fucoseの付加を担うAknKに似ていることから、glycosyltransferase CosKはcosmomycin D生合成で2つめのdeoxysugarである2-deoxy-L-fucoseの取り込みを担うと考えられた。 これを検証するために作製されたcosK不活化mutantは、cosmomycinsではない4つのanthracycline化合物を産生。 これらはすべてaglyconeに付着したL-rhodosamineを含むので、CosKは糖鎖の2つめのdeoxysugarの移動に関与すると考えられる。 Related Reference ACC Q9L555 NITE Acla_00030 PmId PMID 15078101: AknK is an L-2-deoxyfucosyltransferase in the biosynthesis of the anthracycline aclacinomycin A. (Biochemistry. , 2004) PMID 17685523: Characterization of rhodosaminyl transfer by the AknS/AknT glycosylation complex and its use in reconstituting the biosynthetic pathway of aclacinomycin A. (J Am Chem Soc. , 2007) Curator's comment: Blast 3rd, id65%, 1e-157 Streptomyces galilaeus_aknK AknK [DoBISCUIT]L-2-deoxyfucose glycosyltransferase -- [PMID: 15078101](2004) abstract AknKを異種性発現して精製、実験に使用。 dTDP-L-2-deoxyfucoseとrhodosaminyl aklavinoneから、AknKはL-2-deoxyfucosyl-L-rhodosaminyl aklavinoneを生成。 dTDP-L-daunosamineなどでも作用し、anthracycline骨格で2糖目を組み立てる。 活性は下がるが、rhodosaminyl aklavinoneにdTDP-L-2-deoxyfucoseをtandemに追加して、L-deoxyfucosyl-L-deoxyfucosyl-L-rhodosaminyl aklavinoneを産生することもできる。 -- [PMID: 
- cosS (Cosmo_00040, DQ280500 2613-3176, +): putative PadR family transcriptional regulator. 4.1 transcriptional regulator
  note: putative PadR-family regulator
  PMID 16810496: Insights in the glycosylation steps during biosynthesis of the antitumor anthracycline cosmomycin: characterization of two glycosyltransferase genes. (Appl Microbiol Biotechnol. , 2006) Curator's comment: cosmomycinsを含むanthracycline複合体retamycinの産生株Streptomyces olindensisの染色体14kb領域から、cosmomycin生合成に関連した13genesを同定。 cosS: PadR-family regulator cosSについては配列解析のみ。 Related Reference ACC Q70J74 NITE Chro_00240 PmId PMID 17768249: Involvement of a chromomycin ABC transporter system in secretion of a deacetylated precursor during chromomycin biosynthesis. (Microbiology. , 2007) Curator's comment: Blast 51st, id29%, 0.0002 Streptomyces griseus subsp. griseus_cmmRII Transcriptional regulator cmmRII を不活化すると、chromomycin、mithramycinに抵抗性のあるchromomycin高産生株となった。 よって、おそらくchromomycin resistance/biosynthesisでのtranscriptional repressorとして働く。 Family/Domain FD IPR005149 Curator's comment: [IPR005149] Transcription regulator PadR N-terminal-like (Domain)
- cosY (Cosmo_00050, DQ280500 3284-4261, +): hypothetical protein. 5.4 hypothetical protein
  PMID 16810496: Insights in the glycosylation steps during biosynthesis of the antitumor anthracycline cosmomycin: characterization of two glycosyltransferase genes. (Appl Microbiol Biotechnol. , 2006) Curator's comment: cosmomycinsを含むanthracycline複合体retamycinの産生株Streptomyces olindensisの染色体14kb領域から、cosmomycin生合成に関連した13genesを同定。 cosY: Unknown CosYについては本文記載なし。
- cosX (Cosmo_00060, DQ280500 4360-4713, +): putative C-12 oxygenase. anthraquinone; 3.3 modification reduction
  note: putative monooxygenase
  PMID 16810496: Insights in the glycosylation steps during biosynthesis of the antitumor anthracycline cosmomycin: characterization of two glycosyltransferase genes. (Appl Microbiol Biotechnol. , 2006) Curator's comment: cosmomycinsを含むanthracycline複合体retamycinの産生株Streptomyces olindensisの染色体14kb領域から、cosmomycin生合成に関連した13genesを同定。 cosX: Monooxygenase CosXは、aklanonic acid anthrone → aklanonic acidへの変換をするAknXのようなanthracycline生合成経路由来のanthrone oxygenasesに似ている。 よって、cosXはcosmomycinのquinone ring形成に関与すると考えられる。 Related Reference ACC Q8VWB4 PmId PMID 12399480: Expression, purification, and characterization of AknX anthrone oxygenase, which is involved in aklavinone biosynthesis in Streptomyces galilaeus. (J Bacteriol. , 2002) Curator's comment: Blast 2nd, id57%, 2e-26 Streptomyces galilaeus_aknX AknX AknXをE.coliで過剰発現、精製、酵素活性測定。 emodinanthrone → anthraquinone emodinへ変換するanthrone oxygenase activity確認あり。 TcmHのようなoxygen activationのための補欠分子族を持たないので、peroxy anion intermediateを介した異なるメカニズムが提唱されている。 anthranol anionの形成で反応は始まり、それは固定された向きでTrp-67とのπ-π複合体形成によって安定化される。それからhydroperoxyanthroneがdioxygen添加によって形成され、続いてanthraquinone形成のためにdehydrateされる、と提唱されている(Fig9)。 ACC O54259 NITE Nogl_00350 PmId PMID 19255477: Expression, purification and crystallization of the cofactor-independent monooxygenase SnoaB from the nogalamycin biosynthetic pathway. (Acta Crystallogr Sect F Struct Biol Cryst Commun. , 2009) PMID 20052967: Crystal structure of the cofactor-independent monooxygenase SnoaB from Streptomyces nogalater: 
- cosB (Cosmo_00070, DQ280500 4710-5978, +): polyketide synthase beta-ketoacyl synthase subunit. type II PKS; 1.1 PKS
  note: ketosynthase - alpha subunit
  domain order (lower case is inactive): KS
  PMID 16810496: Insights in the glycosylation steps during biosynthesis of the antitumor anthracycline cosmomycin: characterization of two glycosyltransferase genes. (Appl Microbiol Biotechnol. , 2006) Curator's comment: cosmomycinsを含むanthracycline複合体retamycinの産生株Streptomyces olindensisの染色体14kb領域から、cosmomycin生合成に関連した13genesを同定。 cosB: Ketosynthase alpha minimal PKSは20C anthracycline骨格形成を担うと考えられる。 ふつうはKS-CLFの下流にACPがあるが、シークエンスされた領域にACPなし。 類似した状況として、S. peucetiusにおけるdaunorubicin生合成clusterが挙げられている。このclusterではKS-CLFと離れてACPがある。 cosB不活化mutantで、cosmomycinやその中間体は非産生。 よってcosBはcosmomycin生合成に関連する。 Related Reference ACC Q9L551 NITE Acla_00070 PmId PMID 12137949: Cloning and characterization of Streptomyces galilaeus aclacinomycins polyketide synthase (PKS) cluster. (Gene. , 2002) Curator's comment: Blast 4th, id73%, 1e-176 Streptomyces galilaeus_aknB AknB [DoBISCUIT]polyketide synthase beta-ketoacyl synthase subunit aclacinomycin PKSを含んだ13.5kb領域のクローニング、シークエンス報告論文。 AknB: ketosynthase I (KS-alpha) active siteを保存している。 plasmid pSgsPCR6(aknBCDE2F)は、S.galilaeusのminimal PKS不全mutant H071を相補し、anthracyclinone産生を回復。 S.lividans TK24 and A.coelicolor CH999において、pMC10aM導入でauramycinone産生。 pMC10aMのminimal PKS genes(snoa123)をaclacinomycin clusterのminimal PKS genes(aknBCDE2F)で置換して導入するとaklavinone産生。 aknB単独での機能確認はされていない。 ACC Q55223 NITE Dauno_00160 PmId PMID 9098068: Minimal Streptomyces sp. strain C5 daunorubicin polyketide biosynthesis genes required for aklanonic acid biosynthesis. (J Bacteriol. , 1997) Curat
- cosC (Cosmo_00080, DQ280500 5975-7219, +): polyketide synthase chain length factor subunit. type II PKS; 1.1 PKS
  note: ketosynthase - beta subunit
  domain order (lower case is inactive): CLF
  PMID 16810496: Insights in the glycosylation steps during biosynthesis of the antitumor anthracycline cosmomycin: characterization of two glycosyltransferase genes. (Appl Microbiol Biotechnol. , 2006) Curator's comment: cosmomycinsを含むanthracycline複合体retamycinの産生株Streptomyces olindensisの染色体14kb領域から、cosmomycin生合成に関連した13genesを同定。 cosC: Ketosynthase beta minimal PKSは20C anthracycline骨格形成を担うと考えられる。 ふつうはKS-CLFの下流にACPがあるが、シークエンスされた領域にACPなし。 類似した状況として、S. peucetiusにおけるdaunorubicin生合成clusterが挙げられている。このclusterではKS-CLFと離れてACPがある。 Related Reference ACC Q9L550 NITE Acla_00080 PmId PMID 12137949: Cloning and characterization of Streptomyces galilaeus aclacinomycins polyketide synthase (PKS) cluster. (Gene. , 2002) Curator's comment: Blast 4th, id66%, 1e-143 Streptomyces galilaeus_aknC AknC [DoBISCUIT]polyketide synthase chain length factor subunit aclacinomycin PKSを含んだ13.5kb領域のクローニング、シークエンス報告論文。 AknC: ketosynthase II (KS-beta) active siteを保存していない。 plasmid pSgsPCR6(aknBCDE2F)は、S.galilaeusのminimal PKS不全mutant H071を相補し、anthracyclinone産生を回復。 S.lividans TK24 and A.coelicolor CH999において、pMC10aM導入でauramycinone産生。 pMC10aMのminimal PKS genes(snoa123)をaclacinomycin clusterのminimal PKS genes(aknBCDE2F)で置換して導入するとaklavinone産生。 aknC単独での機能確認はされていない。 ACC Q55224 NITE Dauno_00170 PmId PMID 9098068: Minimal Streptomyces sp. strain C5 daunorubicin polyketide biosynthesis genes required for aklanonic acid biosynthesis. (J Bacteriol. , 1997) Curator's comment: Blast 34th, id63%, 1e-120 Streptomyces sp.(Strain C5)_
- cosE (Cosmo_00090, DQ280500 7216-8250, +): polyketide synthase beta-ketoacyl synthase subunit. propionyl-CoA dependent type II PKS; 1.1 PKS
  note: putative ketoacylsynthase for starter unit
  domain order (lower case is inactive): KS
  PMID 16810496: Insights in the glycosylation steps during biosynthesis of the antitumor anthracycline cosmomycin: characterization of two glycosyltransferase genes. (Appl Microbiol Biotechnol. , 2006) Curator's comment: cosmomycinsを含むanthracycline複合体retamycinの産生株Streptomyces olindensisの染色体14kb領域から、cosmomycin生合成に関連した13genesを同定。 cosE: Ketoacylsynthase for starter unit CosE and CosFはDpsC and DpsDにそれぞれ似ていることからstarter propionyl-CoAの生成に関与していると考えられている。 DpsCはstarter unitのpropionyl-CoA特異性を維持するのを助ける“fidelity factor”だろうとされている。 Related Reference ACC Q54816 NITE Adria_00290 PmId PMID 10419974: The Streptomyces peucetius dpsC gene determines the choice of starter unit in biosynthesis of the daunorubicin polyketide. (J Bacteriol. , 1999) PMID 10423255: Purification and properties of the Streptomyces peucetius DpsC beta-ketoacyl:acyl carrier protein synthase III that specifies the propionate-starter unit for type II polyketide biosynthesis. (Biochemistry. , 1999) Curator's comment: Blast 2nd, id63%, 1e-114 Streptomyces peucetius_dpsC daunorubicin-doxorubicin polyketide synthase --- [PMID: 10419974](1999) dpsCDを含まないとstarter unitがacetateの化合物しかできない。 DnrG and DpsABEFG + purified DpsCで、starterがpropionyl-CoAのUMW5を産生できる。 DpsDに関しては、内在性の酵素が代替している可能性あり。 DpsCは、aklanonic acidの最初の5C unitを合成するために、DpsG and DpsDと、またはDpsG, DpsD, and DpsABと一緒にKS III として機能するかもしれないとref2で実証されている。 ↓そのref2 --- [PMID: 10423255](1999) abstract 精製されたDpsCは基質としてpropionyl-CoAを使用すること、Ser-118でpropionateによってacylateされることがわかった。 基質特異性は高く、prop
- cosF (Cosmo_00100, DQ280500 8247-9296, +): putative acyl-ACP thioesterase. type II thioesterase non-acetate starter unit; 1.4 Other
  note: putative acyltransferase for starter unit
  PMID 16810496: Insights in the glycosylation steps during biosynthesis of the antitumor anthracycline cosmomycin: characterization of two glycosyltransferase genes. (Appl Microbiol Biotechnol. , 2006) Curator's comment: cosmomycinsを含むanthracycline複合体retamycinの産生株Streptomyces olindensisの染色体14kb領域から、cosmomycin生合成に関連した13genesを同定。 cosF: Acyltransferase for starter unit CosE and CosFはDpsC and DpsDにそれぞれ似ていることからstarter propionyl-CoAの生成に関与していると考えられている。DpsDはputative propionyl-CoA:ACP acyltransferaseだろうとされている。 Related Reference ACC Q9F6D9 NITE R1128_00030 PmId PMID 15260498: The acyltransferase homologue from the initiation module of the R1128 polyketide synthase is an acyl-ACP thioesterase that edits acetyl primer units. (Biochemistry. , 2004) Curator's comment: Blast 15th, id53%, 8e-68 Streptomyces sp. R1128_zhuC Acyl transferase tcm minimal PKS genesとの発現でZhuCの役割を確認。 tcm minimal PKSは非acetateなacyl基で直接primeされることができる。 ZhuCがあるとacetate-primed decaketides合成がなくなり、hexanoyl-primed octaketides合成のみになる。 ZhuCは、hexanoyl- and octanoyl-ACPより100倍よい特異性をacetyl- and propionyl-ACPに持つ。 ZhuCはacyl-ZhuG から holo-ZhuNへのtransacylationを触媒するが、そのacyl移動率はin vivoで生理学的に関連するためには遅すぎる。 よってZhuCはacetyl-ACP thioesteraseとして働き、PKS伸長moduleをprimeするalkylacyl-ZhuGと競合するacetate primer unitsを一掃する。 ACC Q9KHK3 NITE Enter_00120 PmId PMID 21531566: Policing starter unit selection of the enterocin type II polyketide synthase by the type II thioesterase EncL. (Bioorg Med Chem. , 2011) Curator's comment: Blast 16th, id45%, 5e-59 Streptomy
- cosT (Cosmo_00110, DQ280500 9440-10690, +): putative glycosyltransferase helper protein. L-rhodosamine; 2.3 modification addition of sugar moiety
  note: putative L-rhodosamine transfer; similar to DnrQ/AknT/DesVIII cytochrome P450-like proteins
  PMID 16810496: Insights in the glycosylation steps during biosynthesis of the antitumor anthracycline cosmomycin: characterization of two glycosyltransferase genes. (Appl Microbiol Biotechnol. , 2006) Curator's comment: cosmomycinsを含むanthracycline複合体retamycinの産生株Streptomyces olindensisの染色体14kb領域から、cosmomycin生合成に関連した13genesを同定。 cosT: L-rhodosamine transfer DesVIII, AknTといったglycosyltransferaseと協力するglycosylation必須タンパクに似ている。 よって、CosTは対応するglycosyltransferaseによるcosmomycin aglyconeへのL-rhodosamine移動に必須である、と提唱。 Related Reference ACC Q9L4U5 NITE Acla_00220 PmId PMID 15911373: AknT is an activating protein for the glycosyltransferase AknS in L-aminodeoxysugar transfer to the aglycone of aclacinomycin A. (Chem Biol. , 2005) PMID 17685523: Characterization of rhodosaminyl transfer by the AknS/AknT glycosylation complex and its use in reconstituting the biosynthetic pathway of aclacinomycin A. (J Am Chem Soc. , 2007) Curator's comment: Blast 3rd, id45%, 3e-76 Streptomyces galilaeus_aknT AknT [DoBISCUIT]glycosyltransferase helper protein --- [PMID: 15911373](2005) AknKの実験に基づき代替基質として2-deoxyfucoseを用いたAknS/Tの実験。 AknS単独でも活性はあるが、AknTがないと活性は低い。 --- [PMID: 17685523](2007) dTDP-L-rhodosamineがAknS/AknTの自然な基質であることを確認。 これまでに代替基質として使用されていたdTDP-2-deoxyfucoseより100倍、dTDP-daunosamineより1000倍速いKcat値を示す。 partner protein AknTは、L-rhodosamine移動のためのAknSの代謝回転速度を200倍に加速する。 AknTの存在はKm値に影響せず、kcatに影響する。AknS:AknTの最適比率は1:3。 aglycone, L-rhodosamine, 2-deoxyfucose, AknS/T, AknKでの産物は2糖型aclacinomycinが主要産物でだったことから、3糖目は2-deox
- cosG (Cosmo_00120, DQ280500 10725-12005, +): dTDP-L-rhodosamine glycosyltransferase. 2.3 modification addition of sugar moiety
  note: glycosyltransferase
  PMID 16810496: Insights in the glycosylation steps during biosynthesis of the antitumor anthracycline cosmomycin: characterization of two glycosyltransferase genes. (Appl Microbiol Biotechnol. , 2006) Curator's comment: cosmomycinsを含むanthracycline複合体retamycinの産生株Streptomyces olindensisの染色体14kb領域から、cosmomycin生合成に関連した13genesを同定。 cosG: Glycosyltransferase aminodeoxysugarsを移動するglycosyltransferaseに似ているので、cosmomycin aglyconeの7- or/and 10-positionへL-rhodosamineを移動するglycosyltransferaseであると考えられた。 これを検証するために作製されたcosG不活化mutantは、cosmomycinとaglyconeは同じだが、position 7 and 10でL-rhodosamineの代わりにL-rhodinoseを持つ化合物のみを産生。 よってCosGは、L-rhodosamineの移動に関連するglycosyltransferaseである。 Related Reference ACC Q9L4U6 NITE Acla_00210 PmId PMID 15911373: AknT is an activating protein for the glycosyltransferase AknS in L-aminodeoxysugar transfer to the aglycone of aclacinomycin A. (Chem Biol. , 2005) PMID 17685523: Characterization of rhodosaminyl transfer by the AknS/AknT glycosylation complex and its use in reconstituting the biosynthetic pathway of aclacinomycin A. (J Am Chem Soc. , 2007) Curator's comment: BLAST id61% Streptomyces galilaeus_aknS Putative glycosyl transferase [DoBISCUIT]dTDP-L-rhodosamine glycosyltransferase -- [PMID: 15911373](2005) AknKの実験に基づき代替基質として2-deoxyfucoseを用いたAknS/Tの実験。 AknS単独でも活性はあるが、AknTがないと活性は低い。 -- [PMID: 17685523](2007) dTDP-L-rhodosamineがAknS/AknTの自然な基質であることを確認。 これまでに代替基質として使用されていたdTDP-2-deoxyfucoseより100倍、dTDP-daunosamineより1000倍速いKcat値を示す。 partner protein AknTは、L-rhodosamine移動のた
- cosH (Cosmo_00130, DQ280500 12028-13011, +): putative dTDP-glucose 4,6-dehydratase. L-rhodosamine L-2-deoxyfucose L-rhodinose; 2.3 modification addition of sugar moiety; EC 4.2.1.46
  note: putative NDP-hexose 4,6 dehydratase
  PMID 16810496: Insights in the glycosylation steps during biosynthesis of the antitumor anthracycline cosmomycin: characterization of two glycosyltransferase genes. (Appl Microbiol Biotechnol. , 2006) Curator's comment: cosmomycinsを含むanthracycline複合体retamycinの産生株Streptomyces olindensisの染色体14kb領域から、cosmomycin生合成に関連した13genesを同定。 cosH: NDP-hexose 4,6-dehydratase cosHについては配列解析のみ。 NDP-deoxysugar生合成に関連。 Related Reference ACC Q56173 NITE Grana_00110 PmId PMID 7476861: Identification of Streptomyces violaceoruber Tu22 genes involved in the biosynthesis of granaticin. (Mol Gen Genet. , 1995) PMID 9831526: The granaticin biosynthetic gene cluster of Streptomyces violaceoruber Tu22: sequence analysis and expression in a heterologous host. (Chem Biol. , 1998) Curator's comment: Blast 7th, id69%, 1e-124 Streptomyces violaceoruber_graE(gra-orf17) dTDP-glucose 4,6-dehydratase (EC 4.2.1.46) -- [PMID: 7476861](1995) abstract ORF2はstrEに似ている。 E.coliでORF2を発現させると、dTDP-glucose→dTDP-4-keto-6-deoxy-D-glucoseへの変換を触媒することができた(controlの5倍)。 よって、ORF2はdTDP-glucose dehydrataseをコードする。 -- [PMID: 9831526](1998) gra cluster genesのまとめ。renameあり。 ORF2→ORF17 ORF3→ORF16
- cosI (Cosmo_00140, DQ280500 13087-14076, +): putative drug resistance ABC transporter ATP-binding protein. 4.3 transport

PKS Type: TypeII
Starter Unit: propionyl-CoA
Chain Length: 10
Sugar Unit: L-2-deoxyfucose, L-rhodinose, L-rhodosamine
Classification: Anthracycline
Activity: Antitumor
Composition: D: C60H88N2O22, Cosmomycin

References
Insights in the glycosylation steps during biosynthesis of the antitumor anthracycline cosmomycin: characterization of two glycosyltransferase genes. Garrido LM, Lombo F, Baig I, Nur-E-Alam M, Furlan RL, Borda CC, Brana A, Mendez C, Salas JA, Rohr J, Padilla G. Appl Microbiol Biotechnol. 73 (2006) 122-31, PMID 16810496
Genome Sequence of Streptomyces olindensis DAUFPE 5622, Producer of the Antitumoral Anthracycline Cosmomycin D. Rojas JD, Starcevic A, Baranasic D, Ferreira-Torres MA, Contreras CA, Garrido LM, Araujo WL, de Souza RF, Zucko J, Hranueli D, Long PF, Cullum J, Padilla G. Genome Announc. 2 (2014), PMID 24970824